SynGO synapse annotation of Cnksr2
GO-CAM causal activity model. Organism: Rattus norvegicus.
Rationale: CNK2 (gene CNKSR2) is localized at/near the PSD (Fig. 1), loss of CNK2 reduced PSD size (Fig. 2) and expression of a CNK2 variant that does not bind to the membrane affected PSD morphology (Fig. 3). CNK2 is attached to phospholipid membranes via its PH domain (Fig. S2), interacts with TNIK (Fig. 4,5) and EGFP-CNK2ΔPH reduced localization of TNIK to the postsynapse.. Experimental description: Results: "From immunofluorescence experiments on cultured primary rat hippocampal neurons at DIV21 we could see that endogenous CNK2 is enriched at postsynaptic sites in dendritic spines" antibodies: anti-CNK2 (guinea pig, Eurogentec, custom-made) anti-CNK2 (rabbit, Sigma/Atlas, HPA 001502) "As the commercially available antibodies did not meet expectations, we produced a custom-made antibody against all known CNK2 isoforms." "The custom-made CNK2 antibody used in this study was produced by Eurogentec. It was raised in guinea pig against a KHL-conjugated peptide representing CNK2 amino-acids 727-741 and affinity matrix purified. The peptide sequence selected is present an all known CNK2 isoforms." Cnk2A (Accession number: NM_177751.3) was amplified from cDNA generated from mouse brain. The pEGFP-C1-Cnk2 construct used in this study (Cnk2B, Accession number: NM_001374835.1) was cloned from the Cnk2A cDNA using the primers Cnk2-SalI-fw (aagtcgacatggctctgataatggaaccgg) and Cnk2-BamHI-rv (ttggatccttagcttttctctccaac). We annotate the uniprot accession for the rat protein as it was endogenously targeted with (isoform unspecific) antibodies in Figure 1c. But could also have annotated the mouse protein which was overexpressed in Figure 1d (authors refer to NM_001374835 for the pEGFP-C1-Cnk2 construct, which is a mouse sequence).

Annotated activities:
1. activity of Cnksr2 [RNAi, cell-based assay, confocal microscopy, direct assay, immunodetection assay, over expression analysis: PMID 32235845]
   part of: postsynaptic specialization organization (occurs in glutamatergic synapse (part of hippocampal formation)) [PMID 32235845]

Gene products: Cnksr2